Serine/threonine-protein kinase Nek4 (gene NEK4, UniProt P51957, HMDBP01155, locus 3p21.1); also called Never in mitosis A-related kinase 4, NimA-related protein kinase 4, Serine/threonine-protein kinase 2, Serine/threonine-protein kinase NRK2

Organism: Homo sapiens
EC: 2.7.11.1
Location: Nucleus (Probable)
General function: Involved in protein kinase activity
Specific function: Seems to act exclusively upon threonine residues
Domains: Pkinase (PF00069)

Associated metabolites:
Magnesium; Adenosine triphosphate; ADP

Gene Ontology:
Function: purine nucleotide binding; binding; protein serine/threonine kinase activity; protein kinase activity; transferase activity, transferring phosphorus-containing groups; nucleoside binding; purine nucleoside binding; adenyl nucleotide binding; adenyl ribonucleotide binding; atp binding; kinase activity; transferase activity; catalytic activity; nucleotide binding
Process: protein amino acid phosphorylation; metabolic process; macromolecule metabolism; cellular metabolic process; biopolymer metabolism; biopolymer modification; protein modification; physiological process; metabolism; phosphorus metabolic process; phosphate metabolic process; phosphorylation

References:
PMID 14702039, PMID 15489334, PMID 18669648, PMID 17924679, PMID 16641997, PMID 17344846, PMID 8208544